MNXR99365: Beta oxidation of long chain fatty acid

Reaction: NADH (MNXM10) + acetyl-CoA (MNXM1104266) + (4Z,7Z,10Z,13Z,16Z)-docosapentaenoyl-CoA (MNXM1106061) + H(+) (MNXM1) + H2O2 (MNXM732620) = (6Z,9Z,12Z,15Z,18Z)-tetracosapentaenoyl-CoA (MNXM1103884) + CoA (MNXM727276) + O2 (MNXM735438) + NAD(+) (MNXM8) + H2O (WATER)
Mass and charge balanced.
Compounds:
- NADH (MNXM10; chebi:57945), C21H27N7O14P2, charge -2, SMILES NC(=O)C1=CN([C@@H]2O[C@H](COP(=O)([O-])OP(=O)([O-])OC[C@H]3O[C@@H](N4C=NC5=C4N=CN=C5N)[C@H](O)[C@@H]3O)[C@@H](O)[C@H]2O)C=CC1
- acetyl-CoA (MNXM1104266; chebi:57288), C23H34N7O17P3S, charge -4, SMILES CC(=O)SCCNC(=O)CCNC(=O)[C@H](O)C(C)(C)COP(=O)([O-])OP(=O)([O-])OC[C@H]1O[C@@H](N2C=NC3=C2N=CN=C3N)[C@H](O)[C@@H]1OP(=O)([O-])[O-]
- (4Z,7Z,10Z,13Z,16Z)-docosapentaenoyl-CoA (MNXM1106061; chebi:76368), C43H64N7O17P3S, charge -4, SMILES CCCCC/C=C\C/C=C\C/C=C\C/C=C\C/C=C\CCC(=O)SCCNC(=O)CCNC(=O)[C@H](O)C(C)(C)COP(=O)([O-])OP(=O)([O-])OC[C@H]1O[C@@H](N2C=NC3=C2N=CN=C3N)[C@H](O)[C@@H]1OP(=O)([O-])[O-]
- H(+) (MNXM1; mnx:PROTON), H, charge 1, SMILES [H+]
- H2O2 (MNXM732620; chebi:16240), H2O2, charge 0, SMILES [H]OO[H]
- (6Z,9Z,12Z,15Z,18Z)-tetracosapentaenoyl-CoA (MNXM1103884; chebi:74084), C45H68N7O17P3S, charge -4, SMILES CCCCC/C=C\C/C=C\C/C=C\C/C=C\C/C=C\CCCCC(=O)SCCNC(=O)CCNC(=O)[C@H](O)C(C)(C)COP(=O)([O-])OP(=O)([O-])OC[C@H]1O[C@@H](N2C=NC3=C2N=CN=C3N)[C@H](O)[C@@H]1OP(=O)([O-])[O-]
- CoA (MNXM727276; chebi:57287), C21H32N7O16P3S, charge -4, SMILES CC(C)(COP(=O)([O-])OP(=O)([O-])OC[C@H]1O[C@@H](N2C=NC3=C2N=CN=C3N)[C@H](O)[C@@H]1OP(=O)([O-])[O-])[C@@H](O)C(=O)NCCC(=O)NCCS
- O2 (MNXM735438; chebi:15379), O2, charge 0, SMILES O=O
- NAD(+) (MNXM8; chebi:57540), C21H26N7O14P2, charge -1, SMILES NC(=O)C1=CC=C[N+]([C@@H]2O[C@H](COP(=O)([O-])OP(=O)([O-])OC[C@H]3O[C@@H](N4C=NC5=C4N=CN=C5N)[C@H](O)[C@@H]3O)[C@@H](O)[C@H]2O)=C1
- H2O (WATER; mnx:WATER), H2O, charge 0, SMILES [H]O[H]

The same reaction in each source database:
- BiGG FAOXC2452256x (Beta oxidation of long chain fatty acid): Acetyl-CoA + Hydrogen peroxide + H+ + Nicotinamide adenine dinucleotide - reduced + Docosa-4,7,10,13,16-pentaenoyl coenzyme A = Coenzyme A + H2O H2O + Nicotinamide adenine dinucleotide + O2 O2 + Tetracosapentaenoyl coenzyme A, n-6
- VMH FAOXC2452256x: Nicotinamide adenine dinucleotide + Coenzyme A + O2 + Water + tetracosapentaenoyl coenzyme A, n-6 => h + Nicotinamide adenine dinucleotide - reduced + Acetyl-CoA + Hydrogen peroxide + docosa-4,7,10,13,16-pentaenoyl coenzyme A
